Reaction: Sulfite + L-2-Hydroxyglutarate oxidase <-> Enzyme-ligand complex (SABIO-RK)

Escherichia coli: (S)-2-hydroxy-acid oxidase (EC 1.1.3.15), lhgD (P37339). Source: Identification of Escherichia coli YgaF as an L-2-hydroxyglutarate oxidase (PMID 18390652).
  L-2-Hydroxyglutarate oxidase + Sulfite => Enzyme-ligand complex; cofactor FAD